Type: small molecule
Organism: Homo sapiens

Curated causal relations that act on it:
TPO (Thyroid peroxidase) up-regulates the quantity of [this small molecule] by chemical modification.
  Evidence (PMID 28153798; Homo sapiens): TPO is considered the key enzyme in thyroid hormonogenesis. It catalyzes the oxidation of iodide that is necessary for the iodinationof the TG tyrosyl residues (the organification reaction).

iodide (small molecule) up-regulates the quantity of [this small molecule] as its precursor.
  Evidence (PMID 23349248; Homo sapiens): After transport through the apical membrane, I− is covalently bound to the tyrosyl residues of Tg by thyroid peroxidase (TPO).

Regulated entity: diiodine
Identifier: CHEBI:17606